Compound: 3-Hydroxy fatty acid
KEGG compound C19861

[Reactions]
- Fatty acid + Hydrogen peroxide <=> 3-Hydroxy fatty acid + H2O (R09741, EC 1.11.2.4)

[Comment]
- Generic compound in reaction hierarchy

[Cross-references]
- PubChem: 135626328
